Intracellular signaling pathways that regulate Nrf2
Contribution of Nrf2 Modulation to the Mechanism of Action of Analgesic and Anti-inflammatory Drugs in Pre-clinical and Clinical Stages. Larissa Staurengo-Ferrari, et al. Front Pharmacol. 2018;9:1536. PMC6337248, F1

Intracellular signaling pathways that regulate Nrf2. In basal conditions, (A) Nrf2 is sequestered in the cytosol by Keap1 by two motifs (ETGE and DLG), which are essential to recruit Nrf2. Keap1 works as a dimeric redox sensitive substrate adaptor for cullin-based E3 ubiquitin ligase, which inhibits the transcriptional activity of Nrf2 via ubiquitination and proteasomal degradation. This signaling is known as canonical pathway. (B) Alternatively, Nrf2 is also regulated by a non-canonical pathway. The phosphorylation of Nrf2 by GSK-3 facilitates its recognition by β-TrCP, leading to Cul1-mediated ubiquitination, followed by Nrf2 proteasome degradation. Under oxidative stress or pathological conditions, (C,D) Keap1-CUL3 ubiquitin E3 ligase activity decreases and Nrf2 dissociates from Keap1. Nrf2 translocates to the nucleus and heterodimerizes with small musculoaponeurotic fibrosarcoma (Maf) protein and binds to DNA and other transcription partners to setting up a nuclear complex with the ubiquitin-conjugating enzyme UbcM2. These nuclear complexes formed with Nrf2 induce the expression of the ARE-gene battery, such as: NQO1, HMOX1, GCL, GSTs, CAT, SOD, and thioredoxin UDP-glucuronosyltransferase. (E) The multifunctional protein p62 and LC3 acts by sequestration of Keap1, which culminates in its autophagic degradation. As a consequence, Nrf2 can translocate to the nucleus and activate ARE.

Automatic matches of the figure's words to Homo sapiens gene names (unchecked): CUL3, KEAP1, CUL1, MAF
